MNXR136127: phosphatidyl-1D-myo-4-inositol nuclear transport, yeast-specific

Reaction: phosphatidyl-1D-myo-4-inositol, yeast specific [side 1] = phosphatidyl-1D-myo-4-inositol, yeast specific [side 2]
Mass and charge balanced. Transport between compartments.
Compounds:
- phosphatidyl-1D-myo-4-inositol, yeast specific (MNXM91268; seedM:cpd15288)

The same reaction in each source database:
- ModelSEED rxn09809 (phosphatidyl-1D-myo-4-inositol nuclear transport, yeast-specific; PTD4INOtn_SC; phosphatidyl-1D-myo-4-inositol transport, yeast-specific): phosphatidyl-1D-myo-4-inositol, yeast specific [inside] = phosphatidyl-1D-myo-4-inositol, yeast specific [outside]
